Genes in the MAP kinase signaling pathway (MAPK signaling pathway) identified using the KEGG-based pathway visualization tool
Targeting Mitogen-Activated Protein Kinase Signaling in Mouse Models of Cardiomyopathy Caused by Lamin A/C Gene Mutations. Antoine Muchir, et al. Methods Enzymol. ;568:557-580. PMC4878678, F1

Genes in the MAP kinase signaling pathway (MAPK signaling pathway) identified using the KEGG-based pathway visualization tool. These include the ERK1/2 (ERK signaling), JNK (JNK signaling), and p38α (p38 signaling) branches within this GO term. Black asterisks indicate genes in the ERK1/2 and JNK branches with statistically significant differences (q <0.05) in expression detected on Affymetrix Mouse Genome 430 2.0 Arrays in hearts of LmnaH222P/H222P mice compared to wild-type controls. Red asterisks (dark gray in the print version) indicate genes with statistically differences in expression genes in the p38α branch. From , by permission of Oxford University Press.

Candidate Homo sapiens genes, from OCR of the figure and alias matching: EGFR, JUN, TRAF2, MKKS, FAS, DAXX, MAX, CD14, ECSIT
